EGFR‐mutated stage IV non‐small cell lung cancer: What is the role of radiotherapy combined with TKI?
EGFR‐mutated stage IV non‐small cell lung cancer: What is the role of radiotherapy combined with TKI?. Bailong Liu, et al. Cancer Med. 2021 Sep;10(18):6167-6188. PMC8446557, F3

The EGFR signaling pathway is involved in irradiation (IR)‐induced DNA damage repair. ATM, ataxia telangiectasia mutation; ATR, ataxia‐telangiectasia and RAD3‐related; BER, base excision repair; DNA‐PKcs, DNA‐dependent protein kinase catalytic subunit; EGFR, epidermal growth factor receptor; ERK, extracellular‐regulated protein kinase; GSK3β; glycogen synthase kinase 3 beta; HR, homologous recombination; LEF‐1, lymphoid enhancer factor 1; MEK, mitogen‐activated extracellular signal‐regulated kinase; NHEJ, non‐homologous end joining; PARP, poly ADP‐ribose polymerase; PCNA, proliferating cell nuclear antigen; PI3K, phosphatidylinositol 3‐kinase; XRCC, x‐ray repair complementing defective repair in Chinese hamster cells

Text mining of the figure suggests these Homo sapiens genes: ATM, PCNA, RAD51, BRCA1, GSK3B, XRCC4, CTNNB1, MRE11, RAD50, ERBB3, ERBB2, XRCC1
Text mining of the figure suggests these Mus musculus genes: Atm, Pcna, Rad51, Brca1, Gsk3b, Xrcc4, Ctnnb1, Rad50, ras, Erbb3, Erbb2, Xrcc1
